Organism: Homo sapiens

Complexes listed under this subunit:
- [this subunit] x3 [PDB; PDB:5l8o, PDB:5l8n, PDB:5l8i]

Subunit: FABP6